Organism: Bordetella avium (strain 197N)

Member: Anhydro-N-acetylmuramic acid kinase, gene anmK (BAV2965), UniProt Q2KV10, EC 2.7.1.170
  1,6-anhydro-N-acetyl-beta-muramate + ATP + H2O = N-acetyl-D-muramate 6-phosphate + ADP + H(+) [RHEA:24952]
  Function: Catalyzes the specific phosphorylation of 1,6-anhydro-N-acetylmuramic acid (anhMurNAc) with the simultaneous cleavage of the 1,6-anhydro ring, generating MurNAc-6-P. Is required for the utilization of anhMurNAc either imported from the medium or derived from its own cell wall murein, and thus plays a role in cell wall recycling.
  Evidence for the pathway: by sequence model
Member: Beta-hexosaminidase, gene nagZ (BAV2457), UniProt Q2KXM7, EC 3.2.1.52
  Hydrolysis of terminal non-reducing N-acetyl-D-hexosamine residues in N-acetyl-beta-D-hexosaminides.
  Location: Cytoplasm
  Function: Plays a role in peptidoglycan recycling by cleaving the terminal beta-1,4-linked N-acetylglucosamine (GlcNAc) from peptide-linked peptidoglycan fragments, giving rise to free GlcNAc, anhydro-N-acetylmuramic acid and anhydro-N-acetylmuramic acid-linked peptides.
  Evidence for the pathway: by sequence model

Pathway: peptidoglycan recycling (cell wall biogenesis) in Bordetella avium (strain 197N).
